Reaction: 4,21-Dehydrogeissoschizine <=> 19-epi-Cathenamine
KEGG reaction R05873

## Equation
4,21-Dehydrogeissoschizine <=> 19-epi-Cathenamine

## Compounds
* 4,21-Dehydrogeissoschizine (C03677, C21H23N2O3)
* 19-epi-Cathenamine (C11681, C21H22N2O3)

## Substrate-product pairs
* 4,21-Dehydrogeissoschizine / 19-epi-Cathenamine (RC01606)

## Pathways
* Indole alkaloid biosynthesis (map00901)
* Biosynthesis of secondary metabolites (map01110)
